# mitochondrial intermediate peptidase
EC 3.4.24.59
Class: Hydrolases > Acting on peptide bonds (peptidases) > Metalloendopeptidases
Also called: mitochondrial intermediate precursor-processing proteinase; MIP

## Reaction
* Release of an N-terminal octapeptide as second stage of processing of some proteins imported into the mitochondrion

## Comment
* A homologue of thimet oligopeptidase. Natural substrates are precursor proteins that have already been processed by mitochondrial processing peptidase. In peptidase family M3 (thimet oligopeptidase family)

## Orthologs
* mitochondrial intermediate peptidase (MIPEP, K01410): human MIPEP; budding yeast OCT1; Arabidopsis AT5G51540

## History
* EC 3.4.24.59 created 1993

## References
* Isaya G et al. Amino-terminal octapeptides function as recognition signals for the mitochondrial intermediate peptidase. J Biol Chem 267:7904-10 (1992) PMID:1560019
* Isaya G et al. Sequence analysis of rat mitochondrial intermediate peptidase: similarity to zinc metallopeptidases and to a putative yeast homologue. Proc Natl Acad Sci U S A 89:8317-21 (1992) PMID:1518864
